Possible Homo sapiens genes, matched automatically to the figure's text: GC, HOXA11-AS, EZH2, DNMT1, KLF2, PRSS8, CTNNB1, AN, MMP16, NODAL, HOXA2, RND3
Possible Mus musculus genes, matched automatically to the figure's text: Gc, Ezh2, Dnmt1, Klf2, Prss8, Ctnnb1, Mmp16, Nodal, dm, Hoxa2, Rnd3

Caption: Schematic diagram, introducing in detail the molecular mechanisms, clinical values and cell phenotypes affected by HOXA11-AS in different types of tumors, including (A) GC, (B) RC, (C) UM, (D) EOC, (E) LSCC, (F) CC, (G) ESCC, (H) osteosarcoma, (I) fracture, (J) PE and (K) DM. ‘Upregulation’/‘downregulation’ indicates that the expression level of HOXA11-AS in such a tumor was increased/decreased compared with normal tissues. The gray arrows (‘bind/sponge’) indicate that HOXA11-AS binds to the promoter region of a gene or, as a sponge, binds to a miRNA. The black arrows (‘Inf’) indicate that HOXA11-AS affects the phenotypes and the clinical characteristics of the cancer under consideration. The blue (‘Pro’) and green (‘In’) arrows indicate the promoting or inhibitory effects on the downstream genes, respectively. The purple arrows (‘Reg’) indicate the regulatory effects on the downstream pathway. GC, gastric cancer; RC, renal cancer; UM, uveal melanoma; EOC, epithelial ovarian cancer; LSCC, laryngeal squamous cell carcinoma; ESCC, esophageal squamous cell carcinoma; PE, pre-eclampsia; DM, diabetes mellitus; HOXA11-AS, HOXA11 antisense RNA.
Paper: Recent advances in unraveling the molecular mechanisms and functions of HOXA11-AS in human cancers and other diseases. Cheng Wei, et al. Oncol Rep. 2020 Jun;43(6):1737-1754. PMC7160552, F3
Pathway figure: Recent advances in unraveling the molecular mechanisms and functions of HOXA11-AS in human cancers and other diseases
